Organism: Pseudomonas aeruginosa (strain ATCC 15692 / DSM 22644 / CIP 104116 / JCM 14847 / LMG 12228 / 1C / PRS 101 / PAO1)

Sub-pathway: L-glutamate and succinate from L-arginine
Step 1 of 5: Arginine N-succinyltransferase subunit beta, gene aruG (PA0897), UniProt P80358, EC 2.3.1.109
  succinyl-CoA + L-arginine = N(2)-succinyl-L-arginine + CoA + H(+) [RHEA:15185]
Step 1 of 5: Arginine N-succinyltransferase subunit alpha, gene astA (PA0896), UniProt P80357, EC 2.3.1.109
  succinyl-CoA + L-arginine = N(2)-succinyl-L-arginine + CoA + H(+) [RHEA:15185]
  Function: Catalyzes the transfer of succinyl-CoA to arginine to produce N(2)-succinylarginine. Also acts on L-ornithine.
Step 2 of 5: N-succinylarginine dihydrolase, gene astB (PA0899), UniProt O50175, EC 3.5.3.23
  N(2)-succinyl-L-arginine + 2 H2O + 2 H(+) = N(2)-succinyl-L-ornithine + 2 NH4(+) + CO2 [RHEA:19533]
  Evidence for the pathway: by sequence model
Step 3 of 5: Succinylornithine transaminase/acetylornithine aminotransferase, gene aruC (PA0895), UniProt O30508, EC 2.6.1.11, 2.6.1.81
  N(2)-succinyl-L-ornithine + 2-oxoglutarate = N-succinyl-L-glutamate 5-semialdehyde + L-glutamate [RHEA:16953] PMID:9393691
  N(2)-acetyl-L-ornithine + 2-oxoglutarate = N-acetyl-L-glutamate 5-semialdehyde + L-glutamate [RHEA:18049] PMID:9393691
  Cofactors: pyridoxal 5'-phosphate
  Location: Cytoplasm
Step 4 of 5: N-succinylglutamate 5-semialdehyde dehydrogenase, gene astD (PA0898), UniProt O50174, EC 1.2.1.71
  N-succinyl-L-glutamate 5-semialdehyde + NAD(+) + H2O = N-succinyl-L-glutamate + NADH + 2 H(+) [RHEA:10812]
  Evidence for the pathway: experimental (PMID:9393691)
Step 5 of 5: Succinylglutamate desuccinylase, gene astE (PA0901), UniProt O50177, EC 3.5.1.96
  N-succinyl-L-glutamate + H2O = L-glutamate + succinate [RHEA:15169]
  Cofactors: Zn(2+)
  Evidence for the pathway: by sequence model

Pathway: L-arginine degradation via AST pathway (amino-acid degradation) in Pseudomonas aeruginosa (strain ATCC 15692 / DSM 22644 / CIP 104116 / JCM 14847 / LMG 12228 / 1C / PRS 101 / PAO1).
